(13Z,16Z,19Z,22Z,25Z)-octacosapentaenoyl-CoA (cpd40397) in ModelSEED biochemistry

formula C49H76N7O17P3S, charge -4; SMILES CC/C=C\C/C=C\C/C=C\C/C=C\C/C=C\CCCCCCCCCCCC(=O)SCCNC(=O)CCNC(=O)[C@H](O)C(C)(C)COP(=O)([O-])OP(=O)([O-])OC[C@H]1O[C@@H](n2cnc3c(N)ncnc32)[C@H](O)[C@@H]1OP(=O)([O-])[O-]; InChIKey XGEVUTCMPBIGMN-BNZYNTMKSA-J

Synonyms: (13Z,16Z,19Z,22Z,25Z)-octacosapentaenoyl-coenzyme A(4-); 13cis,16cis,19cis,22cis,25cis-octacosapentaenoyl-CoA(4-); 3'-phosphonatoadenosine 5'-{3-[(3R)-4-({3-[(2-{[(13Z,16Z,19Z,22Z,21Z)-octacosa-13,16,19,22,25-pentaenoyl]sulfanyl}ethyl)amino]-3-oxopropyl}amino)-3-hydroxy-2,2-dimethyl-4-oxobutyl] diphosphate}; C28:5(omega-3)-CoA(4-)

ChEBI 74233

Formed in:
- NADPH + H+ + (2E,13Z,16Z,19Z,22Z,25Z)-octacosahexaenoyl-CoA => NADP + (13Z,16Z,19Z,22Z,25Z)-octacosapentaenoyl-CoA (rxn50996)
Consumed in:
- H+ + Malonyl-CoA + (13Z,16Z,19Z,22Z,25Z)-octacosapentaenoyl-CoA <=> CoA + CO2 + 3-oxo-(15Z,18Z,21Z,24Z,27Z)-triacontapentaenoyl-CoA (rxn50552)